# CueR regulon

Organism: Mannheimia succiniciproducens MBEL55E
Source: RegPrecise 3
Regulator type: Transcription factor
Regulation mode: activator (repressor)
Size: 3 genes in 2 operons
Method: comparative genomics reconstruction; positions are relative to the first gene's start codon

Regulated operons:
Operon cueR
  Site: ACCTTGACCTAAGGGGAAGGT at -55 (score 5.8)
  cueR (MS0886): Copper-responsive transcriptional regulator, MerR family
Operon copA0-copA
  Site: ACCTTCCCCTTAGGTCAAGGT at -68 (score 5.8)
  copA0 (MS0887): truncated copper-transporting P-type ATPase
  copA (MS0888): Copper-translocating P-type ATPase (EC 3.6.3.4)

Biological process: Copper resistance
Effector: Copper ion, (Cu+)
Regulator family: MerR
Regulator locus tag: MS0886
Regulog: CueR - Pasteurellales
